Pah (MGI:MGI:97473)
GO-CAM causal activity model. Organism: Mus musculus.

Annotated activities:
- Pah has phenylalanine 4-monooxygenase activity [mutant phenotype: PMID 2308957]